# Dexlansoprazole
KEGG drug group DG03298

Class:
  Gastrointestinal agent
  DG01975  Agents for peptic ulcer
  DG01646  Proton pump inhibitor (PPI)
  Metabolizing enzyme substrate
  DG01639  CYP2C19 substrate
  DG01633  CYP3A/CYP3A4 substrate
  DG02913  CYP3A4 substrate
  Metabolizing enzyme inhibitor
  DG01933  CYP2C19 inhibitor

Members:
  D08903  Dexlansoprazole (INN/USAN)  <US>
  D12816  Dexlansoprazole sesquihydrate  <US>

Comment:
  ATC code: A02BC06
